Etoposide (part 4 of 5)
Homo sapiens, Comparative Toxicogenomics Database, MeSH D005047

- acetovanillone inhibits the reaction [Oxygen deficiency inhibits the reaction [Etoposide results in increased apoptotic process]], in Skin, Cell Line, Tumor (PMID 23144690)
- ARL6IP5 mutant form inhibits the reaction [Etoposide results in increased apoptotic process], in Chorion, Cell Line, Tumor (PMID 19492242)
- [ARL6IP5 mutant form inhibits the reaction [Etoposide results in increased apoptotic process]] which results in decreased activity of CASP9 protein, in Chorion, Cell Line, Tumor (PMID 19492242)
- [ARL6IP5 protein results in increased susceptibility to Etoposide] promotes the reaction [Etoposide results in increased apoptotic process], in Chorion, Cell Line, Tumor (PMID 19492242)
- Aspirin inhibits the reaction [Etoposide results in increased apoptotic process], in Hep G2 Cells (PMID 21617849)
- BCL2L1 protein inhibits the reaction [Etoposide results in increased apoptotic process], in HL-60 Cells (PMID 8840993)
- BCL2 protein inhibits the reaction [Etoposide results in increased apoptotic process], in HL-60 Cells (PMID 8840993)
- benzoylcarbonyl-valyl-aspartyl-valyl-alanyl-aspartyl-fluoromethyl ketone inhibits the reaction [Etoposide results in increased apoptotic process], in Jurkat Cells (PMID 18034189)
- CD40LG protein inhibits the reaction [Etoposide results in increased apoptotic process], in Breast, Cell Line, Tumor (PMID 16545138)
- CD40LG protein inhibits the reaction [Etoposide results in increased apoptotic process], in Blood, Cell Line, Tumor (PMID 16545138)
- CD40LG protein promotes the reaction [[Etoposide co-treated with CD40 protein] results in increased apoptotic process], in HeLa Cells (PMID 15611226)
- [Cisplatin co-treated with Etoposide] results in increased apoptotic process, in Lung, Cell Line, Tumor (PMID 18676776)
- [Cisplatin co-treated with Etoposide] results in increased apoptotic process, in Nose, Epithelial Cells, Tumor Cells, Cultured (PMID 20338106)
- [Colforsin co-treated with Theophylline] inhibits the reaction [Etoposide results in increased apoptotic process], in U937 Cells (PMID 9454737)
- Cytarabine promotes the reaction [Etoposide results in increased apoptotic process], in Jurkat Cells (PMID 12853972)
- Deferoxamine inhibits the reaction [Hydrogen Peroxide inhibits the reaction [Etoposide results in increased apoptotic process]], in Cell Line, Tumor (PMID 10891466)
- Diazoxide inhibits the reaction [Etoposide results in increased apoptotic process], in HL-60 Cells (PMID 15326191)
- Dimethyl Sulfoxide inhibits the reaction [Hydrogen Peroxide inhibits the reaction [Etoposide results in increased apoptotic process]], in Cell Line, Tumor (PMID 10891466)
- [Etoposide co-treated with CD40 protein] results in increased apoptotic process, in HeLa Cells (PMID 15611226)
- Etoposide promotes the reaction [RAC1 protein mutant form results in increased apoptotic process], in Skin, Cell Line, Tumor (PMID 23144690)
- Etoposide promotes the reaction [RFESD mutant form results in increased apoptotic process], in Skin, Cell Line, Tumor (PMID 23144690)
- Etoposide results in increased apoptotic process, in HL-60 Cells (PMID 10382944, 15326191, 15878276)
- Etoposide results in increased apoptotic process, in Cell Line, Tumor (PMID 10891466, 10921050)
- Etoposide results in increased apoptotic process, in Jurkat Cells (PMID 10811113, 12853972, 17724027)
- Etoposide results in increased apoptotic process, in Blood, Leukocytes, Mononuclear (PMID 16192531)
- Etoposide results in increased apoptotic process, in Tumor Cells, Cultured (PMID 15924153)
- Etoposide results in increased apoptotic process, in Cell Line, Kidney (PMID 16819303)
- Etoposide results in increased apoptotic process, in Lung, Cell Line, Tumor (PMID 12421819, 14755253, 18676776)
- Etoposide results in increased apoptotic process, in Bronchi, Epithelial Cells, Cells, Cultured (PMID 12511591)
- Etoposide results in increased apoptotic process, in Bone Marrow, Cell Line, Tumor (PMID 10382944)
- Etoposide results in increased apoptotic process, in U937 Cells (PMID 14610070, 17645693, 9344607)
- Etoposide results in increased apoptotic process, in Hep G2 Cells (PMID 15475000, 21617849)
- Etoposide results in increased apoptotic process, in Fibroblasts, Cell Line (PMID 16882877)
- Etoposide results in increased apoptotic process, in HeLa Cells (PMID 12970750)
- Etoposide results in increased apoptotic process, in Mammary Glands, Human, Cell Line, Tumor (PMID 15108350)
- Etoposide results in increased apoptotic process, in Neurons, Cell Line, Tumor (PMID 12871656)
- Etoposide results in increased apoptotic process, in T-Lymphocytes (PMID 18034189)
- Etoposide results in increased apoptotic process, in Prostate, Cell Line, Tumor (PMID 15389810)
- Etoposide results in increased apoptotic process, in Blood Cells (PMID 15726366)
- Etoposide results in increased apoptotic process, in Bone and Bones, Cell Line, Tumor (PMID 15829011, 26170237)
- Etoposide results in increased apoptotic process, in Breast, Cell Line, Tumor (PMID 16545138, 18377724)
- Etoposide results in increased apoptotic process, in Blood, Cell Line, Tumor (PMID 16545138)
- Etoposide results in increased apoptotic process, in HT29 Cells (PMID 18377724)
- Etoposide results in increased apoptotic process, in Mammary Glands, Human, Epithelial Cells, Cells, Cultured (PMID 10750663)
- Etoposide results in increased apoptotic process, in Chorion, Cell Line, Tumor (PMID 19492242)
- Etoposide results in increased apoptotic process, in Bone Marrow, Leukocytes, Mononuclear, Cells, Cultured (PMID 15815728)
- Etoposide results in increased apoptotic process, in Skin, Cell Line, Tumor (PMID 23144690)
- Etoposide results in increased apoptotic process, in Fetus, Osteoblasts, Cell Line, Transformed (PMID 18495116)
- Etoposide results in increased apoptotic process, in Keratinocytes, Cell Line, Transformed (PMID 16014620)
- Etoposide results in increased apoptotic process, in Myocytes, Cardiac, Stem Cells, Cells, Cultured (PMID 29397400)
- Etoposide results in increased apoptotic process, in HCT116 Cells (PMID 28507149)
- FLT1 protein affects the reaction [Oxygen deficiency inhibits the reaction [Etoposide results in increased apoptotic process]], in Skin, Cell Line, Tumor (PMID 23144690)
- FN1 protein inhibits the reaction [Etoposide results in increased apoptotic process], in Lung, Cell Line, Tumor (PMID 14755253)
- fumonisin B1 inhibits the reaction [Etoposide results in increased apoptotic process], in Jurkat Cells (PMID 18270325)
- Glutathione inhibits the reaction [Etoposide results in increased apoptotic process], in Jurkat Cells (PMID 17724027)
- HIF1A mutant form inhibits the reaction [Oxygen deficiency inhibits the reaction [Etoposide results in increased apoptotic process]], in Skin, Cell Line, Tumor (PMID 23144690)
- Hydrogen Peroxide inhibits the reaction [Etoposide results in increased apoptotic process], in Cell Line, Tumor (PMID 10891466)
- inositol-1,3,4,5,6-pentakisphosphate affects the reaction [FN1 protein inhibits the reaction [Etoposide results in increased apoptotic process]], in Lung, Cell Line, Tumor (PMID 14755253)
- kaempferol promotes the reaction [Etoposide results in increased apoptotic process], in Keratinocytes, Cell Line, Transformed (PMID 16014620)
- KDR protein affects the reaction [Oxygen deficiency inhibits the reaction [Etoposide results in increased apoptotic process]], in Skin, Cell Line, Tumor (PMID 23144690)
- Lithium inhibits the reaction [Etoposide results in increased apoptotic process], in Hep G2 Cells (PMID 15475000)
- Lutein inhibits the reaction [Etoposide results in increased apoptotic process], in Mammary Glands, Human, Epithelial Cells, Cells, Cultured (PMID 10750663)
- MAP2K1 protein affects the reaction [Nicotine inhibits the reaction [[Cisplatin co-treated with Etoposide] results in increased apoptotic process]], in Lung, Cell Line, Tumor (PMID 18676776)
- MAP2K2 protein affects the reaction [[Cisplatin co-treated with Etoposide] results in increased apoptotic process], in Lung, Cell Line, Tumor (PMID 18676776)
- Melatonin inhibits the reaction [Etoposide results in increased apoptotic process], in U937 Cells (PMID 17645693)
- naringin inhibits the reaction [Etoposide results in increased apoptotic process], in Fetus, Osteoblasts, Cell Line, Transformed (PMID 18495116)
- Nicotine inhibits the reaction [[Cisplatin co-treated with Etoposide] results in increased apoptotic process], in Lung, Cell Line, Tumor (PMID 18676776)
- Nicotine inhibits the reaction [[Cisplatin co-treated with Etoposide] results in increased apoptotic process], in Nose, Epithelial Cells, Tumor Cells, Cultured (PMID 20338106)
- Nicotine inhibits the reaction [Etoposide results in increased apoptotic process], in Lung, Cell Line, Tumor (PMID 12421819, 18676776, 19903766)
- Nicotine inhibits the reaction [Etoposide results in increased apoptotic process], in Bronchi, Epithelial Cells, Cells, Cultured (PMID 12511591)
- Oxygen deficiency inhibits the reaction [Etoposide results in increased apoptotic process], in Skin, Cell Line, Tumor (PMID 23144690)
- Quercetin promotes the reaction [Etoposide results in increased apoptotic process], in Keratinocytes, Cell Line, Transformed (PMID 16014620)
- [Quercetin results in increased susceptibility to Etoposide] which results in increased apoptotic process, in Tongue, Cell Line, Tumor (PMID 16082193)
- [S-Nitroso-N-Acetylpenicillamine results in increased abundance of Nitric Oxide] inhibits the reaction [Etoposide results in increased apoptotic process], in Jurkat Cells (PMID 10811113)
- tempol inhibits the reaction [Hydrogen Peroxide inhibits the reaction [Etoposide results in increased apoptotic process]], in Cell Line, Tumor (PMID 10891466)
- Tetradecanoylphorbol Acetate inhibits the reaction [Etoposide results in increased apoptotic process], in U937 Cells (PMID 14610070)
- [TFAP2A protein co-treated with Etoposide] results in increased apoptotic process, in Colon, Tumor Cells, Cultured (PMID 16204029)
- thermozymocidin inhibits the reaction [Etoposide results in increased apoptotic process], in Jurkat Cells (PMID 18270325)
- Tretinoin inhibits the reaction [Etoposide results in increased apoptotic process], in Mammary Glands, Human, Epithelial Cells, Cells, Cultured (PMID 10750663)
- U 0126 inhibits the reaction [Nicotine inhibits the reaction [[Cisplatin co-treated with Etoposide] results in increased apoptotic process]], in Nose, Epithelial Cells, Tumor Cells, Cultured (PMID 20338106)
- VEGFA protein affects the reaction [Oxygen deficiency inhibits the reaction [Etoposide results in increased apoptotic process]], in Skin, Cell Line, Tumor (PMID 23144690)
- VEGFA protein inhibits the reaction [Etoposide results in increased apoptotic process], in Skin, Cell Line, Tumor (PMID 23144690)
- Vorinostat promotes the reaction [Etoposide results in increased apoptotic process], in Mammary Glands, Human, Cell Line, Tumor (PMID 15108350)
- WIF1 protein promotes the reaction [Etoposide results in increased apoptotic process], in Prostate, Cell Line, Tumor (PMID 15389810)
- Wortmannin inhibits the reaction [Aspirin inhibits the reaction [Etoposide results in increased apoptotic process]], in Hep G2 Cells (PMID 21617849)
- XAF1 protein promotes the reaction [Etoposide results in increased apoptotic process], in HCT116 Cells (PMID 28507149)
- Etoposide results in decreased ATP biosynthetic process, in Myocytes, Cardiac, Stem Cells, Cells, Cultured (PMID 29397400)
- Etoposide results in decreased calcium ion homeostasis, in Myocytes, Cardiac, Stem Cells, Cells, Cultured (PMID 29397400)
- Etoposide affects cell cycle, in Tumor Cells, Cultured (PMID 7900157)
- [ABT-737 results in increased susceptibility to Etoposide] which results in increased cell death, in Lymphocytes, Tumor Cells, Cultured (PMID 20038611)
- Aclarubicin inhibits the reaction [Etoposide results in increased cell death], in Lung, Cell Line, Tumor (PMID 2159380)
- Amsacrine inhibits the reaction [Etoposide results in increased cell death], in Lung, Cell Line, Tumor (PMID 2159380)
- Decitabine promotes the reaction [[trichostatin A results in decreased susceptibility to Etoposide] which results in decreased cell death], in T-Lymphocytes, Cell Line, Tumor (PMID 27570640)
- [Decitabine results in decreased susceptibility to Etoposide] which results in decreased cell death, in T-Lymphocytes, Cell Line, Tumor (PMID 27570640)
- dinaciclib promotes the reaction [Etoposide results in decreased cell death], in Brain, Cell Line, Tumor (PMID 27378523)
- [dinaciclib results in increased susceptibility to Etoposide] which results in decreased cell death, in Brain, Cell Line, Tumor (PMID 27378523)
- [Doxorubicin co-treated with Etoposide] results in increased cell death, in Lung, Cell Line, Tumor (PMID 2159380)
- Estrogens promotes the reaction [Etoposide results in increased cell death], in Breast, Cell Line, Tumor (PMID 2825970)
- Etoposide promotes the reaction [Dianhydrogalactitol results in increased cell death], in Brain, Cell Line, Tumor (PMID 32709853)
- Etoposide promotes the reaction [Dianhydrogalactitol results in increased cell death], in Prostate, Cell Line, Tumor (PMID 32709853)
- Etoposide promotes the reaction [Dianhydrogalactitol results in increased cell death], in Lung, Cell Line, Tumor (PMID 32709853)
- Etoposide results in decreased cell death, in Brain, Cell Line, Tumor (PMID 27378523)
- Etoposide results in increased cell death, in Breast, Cell Line, Tumor (PMID 2825970)
- Etoposide results in increased cell death, in Mammary Glands, Human, Cell Line, Tumor (PMID 10750663)
- Etoposide results in increased cell death, in Lung, Cell Line, Tumor (PMID 2159380, 24518598)
- Etoposide results in increased cell death, in Thorax, Cell Line, Tumor (PMID 24518598)
- Etoposide results in increased cell death, in Bone and Bones, Cell Line, Tumor (PMID 26055805)
- Etoposide results in increased cell death, in Myocytes, Cardiac, Stem Cells, Cells, Cultured (PMID 29397400)
- Resveratrol affects the reaction [Etoposide results in increased cell death], in Bone and Bones, Cell Line, Tumor (PMID 26055805)
- SRT1720 affects the reaction [Etoposide results in increased cell death], in Bone and Bones, Cell Line, Tumor (PMID 26055805)
- [trichostatin A results in decreased susceptibility to Etoposide] which results in decreased cell death, in T-Lymphocytes, Cell Line, Tumor (PMID 27570640)
- Etoposide results in increased cell differentiation, in U937 Cells (PMID 9344607)
- [Etoposide co-treated with zosuquidar trihydrochloride] results in decreased cell growth, in Hep G2 Cells (PMID 30217652)
- Etoposide results in decreased cell growth, in Hep G2 Cells (PMID 30217652)
- Mifepristone promotes the reaction [Etoposide results in decreased cell growth], in Hep G2 Cells (PMID 30217652)
- 4-(4-((5-(4,5-dimethyl-2-nitrophenyl)-2-furanyl)methylene)-4,5-dihydro-3-methyl-5-oxo-1H-pyrazol-1-yl)benzoic acid promotes the reaction [Etoposide results in decreased cell population proliferation], in Bone and Bones, Cell Line, Tumor (PMID 26170237)
- Aclarubicin inhibits the reaction [Etoposide results in decreased cell population proliferation], in Lung, Cell Line, Tumor (PMID 10089064)
- [Carboplatin co-treated with Etoposide co-treated with HhAntag691] results in decreased cell population proliferation, in Lung, Cell Line, Tumor (PMID 26683772)
- [Carboplatin co-treated with Etoposide co-treated with nirogacestat] results in decreased cell population proliferation, in Lung, Cell Line, Tumor (PMID 26683772)
- [Carboplatin co-treated with Etoposide co-treated with sonidegib] results in decreased cell population proliferation, in Lung, Cell Line, Tumor (PMID 26683772)
- Decitabine promotes the reaction [[trichostatin A results in decreased susceptibility to Etoposide] which results in increased cell population proliferation], in T-Lymphocytes, Cell Line, Tumor (PMID 27570640)
- [Decitabine results in decreased susceptibility to Etoposide] which results in increased cell population proliferation, in T-Lymphocytes, Cell Line, Tumor (PMID 27570640)
- [Etoposide co-treated with Carboplatin] promotes the reaction [(+)-JQ1 compound results in decreased cell population proliferation], in Lung, Cell Line, Tumor (PMID 26683772)
- Etoposide promotes the reaction [Niclosamide results in decreased cell population proliferation], in HL-60 Cells (PMID 20215516)
- Etoposide promotes the reaction [Niclosamide results in decreased cell population proliferation], in U937 Cells (PMID 20215516)
- Etoposide results in decreased cell population proliferation, in Tumor Cells, Cultured (PMID 7900157)
- Etoposide results in decreased cell population proliferation, in Fibroblasts, Cell Line (PMID 16882877)
- Etoposide results in decreased cell population proliferation, in Neuroglia, Cell Line, Tumor (PMID 10505046)
- Etoposide results in decreased cell population proliferation, in Lung, Cell Line, Tumor (PMID 10089064, 26683772)
- Etoposide results in decreased cell population proliferation, in Bone Marrow, Leukocytes, Mononuclear, Cells, Cultured (PMID 15815728)
- Etoposide results in decreased cell population proliferation, in Skin, Cell Line, Tumor (PMID 23144690)
- Etoposide results in decreased cell population proliferation, in Bone and Bones, Cell Line, Tumor (PMID 26170237)
- Etoposide results in decreased cell population proliferation, in Blood, Cell Line, Tumor (PMID 24930440)
- Etoposide results in decreased cell population proliferation, in Jurkat Cells (PMID 24930440)
- Etoposide results in decreased cell population proliferation, in Larynx, Cell Line, Tumor (PMID 27262408)
- Etoposide results in decreased cell population proliferation, in Lymphocytes, Cell Line (PMID 25821186)
- Etoposide results in decreased cell population proliferation, in Bone Marrow, Mesenchymal Stem Cells, Cells, Cultured (PMID 39531065)
- Oxygen deficiency inhibits the reaction [Etoposide results in decreased cell population proliferation], in Skin, Cell Line, Tumor (PMID 23144690)
- pifithrin inhibits the reaction [Etoposide results in decreased cell population proliferation], in Fibroblasts, Cell Line (PMID 16882877)
- [trichostatin A results in decreased susceptibility to Etoposide] which results in increased cell population proliferation, in T-Lymphocytes, Cell Line, Tumor (PMID 27570640)
- Etoposide affects cellular component organization, in Bone and Bones, Cell Line, Tumor (PMID 35483669)
- Arsenic Trioxide affects the reaction [Etoposide results in decreased cellular metabolic process], in Blood Cells, Cell Line, Tumor (PMID 37530740)
- benzyloxycarbonylvalyl-alanyl-aspartyl fluoromethyl ketone inhibits the reaction [Etoposide results in decreased cellular metabolic process], in HL-60 Cells (PMID 15878276)
- Dexamethasone promotes the reaction [Etoposide results in decreased cellular metabolic process], in A549 Cells (PMID 35866224)
- Etoposide results in decreased cellular metabolic process, in U937 Cells (PMID 22578452)
- Etoposide results in decreased cellular metabolic process, in THP-1 Cells (PMID 22578452)
- Etoposide results in decreased cellular metabolic process, in Hep G2 Cells (PMID 22578452, 31542801, 32244372)
- Etoposide results in decreased cellular metabolic process, in Colon, Cell Line, Tumor (PMID 22578452)
- Etoposide results in decreased cellular metabolic process, in A549 Cells (PMID 35866224)
- Etoposide results in decreased cellular metabolic process, in HL-60 Cells (PMID 15878276)
- Etoposide results in decreased cellular metabolic process, in Lung, Cell Line, Tumor (PMID 36719094)
- Etoposide results in decreased cellular metabolic process, in Bone Marrow, Mesenchymal Stem Cells, Cells, Cultured (PMID 39531065)
- Etoposide results in decreased cellular metabolic process, in Blood Cells, Cell Line, Tumor (PMID 37530740)
- pifithrin inhibits the reaction [Etoposide results in increased cellular respiration], in Kidney Tubules, Proximal, Cell Line (PMID 26259609)
- 3-(1H-indazol-5-yl)-N-propylimidazo(1,2-b)pyridazin-6-amine promotes the reaction [Etoposide results in increased cellular response to DNA damage stimulus], in HeLa Cells (PMID 28343997)
- 3-(1H-indazol-5-yl)-N-propylimidazo(1,2-b)pyridazin-6-amine promotes the reaction [[Etoposide results in increased cellular response to DNA damage stimulus] which affects organelle inheritance], in HeLa Cells (PMID 28343997)
- EPO protein inhibits the reaction [Etoposide results in increased cellular response to DNA damage stimulus], in Kidney (PMID 29069929)
- EPO protein inhibits the reaction [Etoposide results in increased cellular response to DNA damage stimulus], in Liver (PMID 29069929)
- [Etoposide affects the activity of TOP2A protein] which results in increased cellular response to DNA damage stimulus (PMID 33760604)
- Etoposide results in increased cellular response to DNA damage stimulus, in U937 Cells (PMID 9454737)
- Etoposide results in increased cellular response to DNA damage stimulus, in Hep G2 Cells, Spheroids, Cellular (PMID 31542801)
- Etoposide results in increased cellular response to DNA damage stimulus, in Hep G2 Cells (PMID 31542801, 32244372)
- Etoposide results in increased cellular response to DNA damage stimulus, in HeLa Cells (PMID 28343997)
- [Etoposide results in increased cellular response to DNA damage stimulus] which affects organelle inheritance, in HeLa Cells (PMID 28343997)
- [Etoposide results in increased cellular response to DNA damage stimulus] which results in increased expression of H2AX protein, in HeLa Cells (PMID 28343997)
- [Etoposide results in increased cellular response to DNA damage stimulus] which results in increased expression of H2AX protein, in Hep G2 Cells (PMID 32244372)
- [Etoposide results in increased DNA topoisomerase type II (double strand cut, ATP-hydrolyzing) activity] which results in increased cellular response to DNA damage stimulus (PMID 33760604)
- Etoposide results in increased cellular senescence, in Fibroblasts, Cell Line (PMID 16882877, 21212465)
- Etoposide results in increased cellular senescence, in Retinal Pigment Epithelium, Cell Line (PMID 21212465)
- Etoposide results in increased cellular senescence, in Bone Marrow, Mesenchymal Stem Cells, Cells, Cultured (PMID 39531065)
- [Etoposide results in increased cellular senescence] which results in increased activity of TP53 protein, in Fibroblasts, Cell Line (PMID 16882877)
- [Etoposide results in increased cellular senescence] which results in increased expression of GLB1 protein, in Bone Marrow, Mesenchymal Stem Cells, Cells, Cultured (PMID 39531065)
- Sirolimus inhibits the reaction [Etoposide results in increased cellular senescence], in Fibroblasts, Cell Line (PMID 21212465)
- Sirolimus inhibits the reaction [Etoposide results in increased cellular senescence], in Retinal Pigment Epithelium, Cell Line (PMID 21212465)
- TP53 mutant form inhibits the reaction [Etoposide results in increased cellular senescence], in Fibroblasts, Cell Line (PMID 16882877)
- Etoposide affects chromosome segregation, in Lymphocytes, Cell Line (PMID 25821186)
- Aclarubicin inhibits the reaction [Etoposide results in increased DNA catabolic process], in Blood Cells, Cell Line (PMID 2159380)
- Etoposide promotes the reaction [TOP2A protein results in increased DNA catabolic process] (PMID 21413765)
- Etoposide promotes the reaction [TOP2B protein results in increased DNA catabolic process] (PMID 21413765)
- Etoposide results in increased DNA catabolic process, in Fibroblasts, Cell Line (PMID 16882877)
- Etoposide results in increased DNA catabolic process, in Blood Cells, Cell Line (PMID 2159380)
- Etoposide results in increased DNA damage response, signal transduction by p53 class mediator, in Cell Line, Tumor (PMID 24241721)
- [Etoposide affects the activity of TOP2A protein] which results in decreased DNA ligation (PMID 31512855)
- Etoposide inhibits the reaction [TOP2A protein results in increased DNA ligation] (PMID 27533850)
- Etoposide metabolite inhibits the reaction [TOP2A protein results in increased DNA ligation] (PMID 27533850)
- [Etoposide results in increased protein-DNA complex assembly] which results in increased DNA topoisomerase binding, in HT29 Cells (PMID 34635930)
- [[Etoposide results in increased protein-DNA complex assembly] which results in increased DNA topoisomerase binding] which results in decreased activity of TOP2A protein, in HT29 Cells (PMID 34635930)
- Etoposide results in increased DNA topoisomerase type II (double strand cut, ATP-hydrolyzing) activity (PMID 33760604)
- Etoposide inhibits the reaction [TOP2A protein results in increased DNA topological change] (PMID 27533850)
- Etoposide inhibits the reaction [TOP2A protein results in increased DNA topological change], in Eukaryotic Cells (PMID 29272108)
- Etoposide inhibits the reaction [TOP2B protein results in increased DNA topological change], in Eukaryotic Cells (PMID 29272108)
- Etoposide metabolite inhibits the reaction [TOP2A protein results in increased DNA topological change] (PMID 27533850)
